Relations of Homo sapiens THOP1 in Comparative Toxicogenomics Database, through Pathway Commons
Pathway Commons computed the links between genes from records about chemicals. Many just mean that two genes share a chemical or a treatment in the cited papers.

THOP1 has its expression controlled by INS [PMID 28628672].
THOP1 has its state changed by ABCC1 [PMID 12018890, 23052202, 26598702]; AQP9 [PMID 15336539, 16968895, 19100828, 23563754, 25953102, 26598702]; CSF3 [PMID 22940758, 26598702]; OGA; SLC2A1 [PMID 17064664, 26598702].
THOP1 is affected by 3-isobutyl-1-methyl-7H-xanthine [PMID 28628672]; 4,4'-sulfonyldiphenol [PMID 34186270]; Arsenic Trioxide [PMID 26598702]; Bisphenol B [PMID 34186270]; CGP 52608 [PMID 28238834]; Copper [PMID 20971185]; N(alpha)-methyl-L-tryptophan [PMID 31054353]; N,N,N',N'-tetrakis(2-pyridylmethyl)ethylenediamine [PMID 19013360]; aflatoxin B1 [PMID 30157460]; all-trans-retinoic acid [PMID 33167477]; aristolochic acid A [PMID 33212167]; azathioprine [PMID 22623647]; bisphenol A [PMID 25181051, 33670352]; bisphenol F [PMID 28628672, 34186270]; cobalt dichloride [PMID 19320972]; coumestrol [PMID 19167446]; cyclosporin A [PMID 25562108]; dexamethasone [PMID 28628672]; enzyme inhibitor [PMID 23301498]; ethanol [PMID 29432896]; indometacin [PMID 28628672]; ivermectin [PMID 32959892]; lead(0) [PMID 28903495]; perfluorononanoic acid [PMID 25812627]; perfluorooctane-1-sulfonic acid [PMID 25812627].
THOP1 is affected by perfluorooctanoic acid [PMID 25812627, 36326898]; sodium arsenite [PMID 29361514, 34032870]; thapsigargin [PMID 22378314]; tunicamycin [PMID 22378314]; valproic acid [PMID 29154799]; volatile organic compound [PMID 20823639].
THOP1 is in a complex with RORA.